# SphR regulon

Organism: Synechococcus elongatus PCC 7942
Source: RegPrecise 3
Regulator type: Transcription factor
Regulation mode: repressor (activator)
Size: 2 genes in 2 operons
Method: comparative genomics reconstruction; positions are relative to the first gene's start codon

Regulated operons:
Operon purF
  Site: GTTAAGTC-(3)-GTTAAATT-(3)-ATTAGCCG at -76 (score 7.8)
  purF (Synpcc7942_0004): Amidophosphoribosyltransferase (EC 2.4.2.14)
Operon phoA
  Site: TTTAACTA-(3)-CATAATCT-(3)-CTCAATCT at -233 (score 9.4)
  phoA (Synpcc7942_1392): Alkaline phosphatase

Biological process: Phosphate metabolism
Effector: Inorganic phosphate
Regulator family: OmpR
Regulator locus tag: Synpcc7942_1012
Regulog: SphR - Cyanobacteria
